DUSP9 (Homo sapiens): relations recorded in HumanCyc
These relations were computed from reaction records, so a cited paper may support only one of the underlying steps.

DUSP9 catalyses a step that precedes the step catalysed by GALNT1 [PMID 7592619, 8690719]; GALNT10; GALNT11; GALNT12; GALNT13; GALNT14; GALNT15; GALNT16; GALNT17; GALNT18; GALNT2; GALNT3; GALNT4; GALNT5; GALNT6; GALNT7; GALNT8; GALNT9; GALNTL6; OGT [PMID 2137449]; SELENOO [PMID 30270044]; TPST1 [PMID 9501187]; TPST2.